ModelSEED biochemistry: EC 1.7.6

1 reactions.

3 Nitrite <=> H2O + H+ + Nitrate + 2 NO
  nitrite:nitrite oxidoreductase, rxn16597; EC 1.7.6.1; KEGG R09751; MetaCyc RXN-12316; Rhea 31367, 31368, 31369, 31370; also called Nitrophorin 7; Prolixin S; nitrite dismutase